EC 2.4.1.386: GlcNAc-beta-1,3-Gal beta-1,6-N-acetylglucosaminyltransferase (distally acting)

Reaction catalysed:
- an N-acetyl-beta-D-glucosaminyl-(1->3)-beta-D-galactosyl-(1->4)-N-acetyl-beta-D-glucosaminyl derivative + UDP-N-acetyl-alpha-D-glucosamine = beta-D-GlcNAc-(1->3)-[beta-D-GlcNAc-(1->6)]-beta-D-Gal-(1->4)-beta-D-GlcNAc-R + UDP + H(+)
Other names: C2GnT2; dIGnT
Comments:
- Involved in the production of milk oligosaccharides in the lacto-N-triose (LNT) series. cf. EC 2.4.1.150 and EC 2.4.1.148.
Class: Transferases (EC 2.-.-.-) > Glycosyltransferases (EC 2.4.-.-) > Hexosyltransferases (EC 2.4.1.-)
Rhea reactions: an N-acetyl-beta-D-glucosaminyl-(1->3)-beta-D-galactosyl-(1->4)-N-acetyl-beta-D-glucosaminyl derivative + UDP-N-acetyl-alpha-D-glucosamine = beta-D-GlcNAc-(1->3)-[beta-D-GlcNAc-(1->6)]-beta-D-Gal-(1->4)-beta-D-GlcNAc-R + UDP + H(+) (RHEA:69480)
